Left side:
- a 1,2-saturated fatty acid [2-saturated fatty acid anion]: CHEBI:83955; formula C2H2O2R, charge -1; SMILES *CC(=O)[O-]
- O2 [dioxygen]: CHEBI:15379; formula O2, charge 0; SMILES O=O
- 2 x Fe(II)-[cytochrome b5]: GENERIC:10438; reactive part Fe(2+) (CHEBI:29033)
- 2 x H(+) [hydron]: CHEBI:15378; formula H, charge 1; SMILES [H+]
Right side:
- a (R)-2-hydroxy fatty acid [(2R)-2-hydroxy fatty acid anion]: CHEBI:76177; formula C2H2O3R, charge -1; SMILES *[C@@H](O)C(=O)[O-]
- H2O [water]: CHEBI:15377; formula H2O, charge 0; SMILES O
- 2 x Fe(III)-[cytochrome b5]: GENERIC:10439; reactive part Fe(3+) (CHEBI:29034)
Reaction SMILES (left to right): *CC(=O)[O-].[Fe+2].[Fe+2].O=O.[H+].[H+]>>*[C@@H](O)C(=O)[O-].[Fe+3].[Fe+3].[H]O[H]
Status: approved, chemically balanced.

Enzymes curated in Swiss-Prot (4 proteins, 4 organisms):
- Homo sapiens (Human): FA2H, Fatty acid 2-hydroxylase (Q7L5A8; physiological direction left-to-right; experimental; PMID:22517924, PMID:15337768, PMID:15863841, PMID:17355976)
- Mus musculus (Mouse): Fa2h, Fatty acid 2-hydroxylase (Q5MPP0; physiological direction left-to-right; experimental; PMID:22517924)
- Macaca fascicularis (Crab-eating macaque) (Cynomolgus monkey): FA2H, Fatty acid 2-hydroxylase (Q4R4P4; physiological direction left-to-right; by similarity)
- Rattus norvegicus (Rat): Fa2h, Fatty acid 2-hydroxylase (Q2LAM0; physiological direction left-to-right; curator inference; PMID:17901466)

Literature: PMID:17355976, PMID:22517924

These participants make up RHEA:38855: a 1,2-saturated fatty acid + 2 Fe(II)-[cytochrome b5] + O2 + 2 H(+) = a (R)-2-hydroxy fatty acid + 2 Fe(III)-[cytochrome b5] + H2O
Gene Ontology function: GO:0120520 free fatty acid 2-hydroxylase activity
Specific form of: a 1,2-saturated fatty acid + 2 Fe(II)-[cytochrome b5] + O2 + 2 H(+) = a 2-hydroxy fatty acid + 2 Fe(III)-[cytochrome b5] + H2O (RHEA:39983)
General form of 2 reaction(s):
- hexadecanoate + 2 Fe(II)-[cytochrome b5] + O2 + 2 H(+) = (R)-2-hydroxyhexadecanoate + 2 Fe(III)-[cytochrome b5] + H2O (RHEA:38551)
- tetracosanoate + 2 Fe(II)-[cytochrome b5] + O2 + 2 H(+) = (R)-2-hydroxytetracosanoate + 2 Fe(III)-[cytochrome b5] + H2O (RHEA:38559)
